hydroperoxy icosatetraenoate dehydratase
Rhea reaction RHEA:37927

Enzyme classification: EC 4.2.1.152, hydroperoxy icosatetraenoate dehydratase
Equation: (8S)-hydroperoxy-(5Z,9E,11Z,14Z)-eicosatetraenoate = 8-oxo-(5Z,9E,11Z,14Z)-eicosatetraenoate + H2O
Left side:
- (8S)-hydroperoxy-(5Z,9E,11Z,14Z)-eicosatetraenoate [8(S)-HPETE(1−)]: CHEBI:75322; formula C20H31O4, charge -1; SMILES CCCCC/C=C\C/C=C\C=C\[C@H](C/C=C\CCCC(=O)[O-])OO
Right side:
- 8-oxo-(5Z,9E,11Z,14Z)-eicosatetraenoate [8-oxo-ETE(1−)]: CHEBI:75326; formula C20H29O3, charge -1; SMILES CCCCC/C=C\C/C=C\C=C\C(=O)C/C=C\CCCC(=O)[O-]
- H2O [water]: CHEBI:15377; formula H2O, charge 0; SMILES O
Reaction SMILES (left to right): CCCCC/C=C\C/C=C\C=C\[C@H](C/C=C\CCCC(=O)[O-])OO>>CCCCC/C=C\C/C=C\C=C\C(=O)C/C=C\CCCC(=O)[O-].[H]O[H]
Status: approved, chemically balanced.
Gene Ontology function: GO:0106256 hydroperoxy icosatetraenoate dehydratase activity
Cross-references: MetaCyc RXN-14945
Specific form of: a hydroperoxyeicosatetraenoate = an oxoeicosatetraenoate + H2O (RHEA:55556)

Enzymes curated in Swiss-Prot (3 proteins, 3 organisms):
- Mus musculus (Mouse): Aloxe3, Hydroperoxide isomerase ALOXE3 (Q9WV07; physiological direction left-to-right; experimental; PMID:17045234)
- Homo sapiens (Human): ALOXE3, Hydroperoxide isomerase ALOXE3 (Q9BYJ1; physiological direction left-to-right; by similarity)
- Rattus norvegicus (Rat): Aloxe3, Hydroperoxide isomerase ALOXE3 (D3ZKX9; physiological direction left-to-right; by similarity)

Literature: PMID:17045234
